4-(trimethylamino)butanoate(in) + (R)-carnitine(out) = 4-(trimethylamino)butanoate(out) + (R)-carnitine(in)
Rhea reaction RHEA:29427

Left side:
- 4-(trimethylamino)butanoate [4-(trimethylammonio)butanoate] (inside): CHEBI:16244; formula C7H15NO2, charge 0; SMILES C[N+](C)(C)CCCC(=O)[O-]
- (R)-carnitine (outside): CHEBI:16347; formula C7H15NO3, charge 0; SMILES C[N+](C)(C)C[C@H](O)CC(=O)[O-]
Right side:
- 4-(trimethylamino)butanoate [4-(trimethylammonio)butanoate] (outside): CHEBI:16244; formula C7H15NO2, charge 0; SMILES C[N+](C)(C)CCCC(=O)[O-]
- (R)-carnitine (inside): CHEBI:16347; formula C7H15NO3, charge 0; SMILES C[N+](C)(C)C[C@H](O)CC(=O)[O-]
Reaction SMILES (left to right): C[N+](C)(C)CCCC(=O)[O-].C[N+](C)(C)C[C@H](O)CC(=O)[O-]>>C[N+](C)(C)CCCC(=O)[O-].C[N+](C)(C)C[C@H](O)CC(=O)[O-]
Status: approved, transport across a membrane, chemically balanced.
Gene Ontology function: GO:0044667 (R)-carnitine:4-(trimethylammonio)butanoate antiporter activity
Cross-references: EcoCyc TRANS-RXN-100; MetaCyc TRANS-RXN-100

Enzymes curated in Swiss-Prot (44 proteins, 44 organisms):
- Escherichia coli (strain K12): caiT, L-carnitine/gamma-butyrobetaine antiporter (P31553; experimental; PMID:12163501, PMID:20829798, PMID:30846799)
- Proteus mirabilis (strain HI4320): caiT, L-carnitine/gamma-butyrobetaine antiporter (B4EY22; experimental; PMID:20829798, PMID:24101465)
- Citrobacter koseri (strain ATCC BAA-895 / CDC 4225-83 / SGSC4696): caiT, L-carnitine/gamma-butyrobetaine antiporter (A8ALR3; by sequence model)
- Escherichia coli (strain 55989 / EAEC): caiT, L-carnitine/gamma-butyrobetaine antiporter (B7L4G3; by sequence model)
- Escherichia coli (strain ATCC 8739 / DSM 1576 / NBRC 3972 / NCIMB 8545 / WDCM 00012 / Crooks): caiT, L-carnitine/gamma-butyrobetaine antiporter (B1IRD6; by sequence model)
- Escherichia coli (strain K12 / DH10B): caiT, L-carnitine/gamma-butyrobetaine antiporter (B1XBG5; by sequence model)
- Escherichia coli (strain K12 / MC4100 / BW2952): caiT, L-carnitine/gamma-butyrobetaine antiporter (C4ZPW6; by sequence model)
- Escherichia coli (strain SE11): caiT, L-carnitine/gamma-butyrobetaine antiporter (B6HYZ1; by sequence model)
- Escherichia coli (strain SMS-3-5 / SECEC): caiT, L-carnitine/gamma-butyrobetaine antiporter (B1LFX3; by sequence model)
- Escherichia coli (strain UTI89 / UPEC): caiT, L-carnitine/gamma-butyrobetaine antiporter (Q1RGF8; by sequence model)
- Escherichia coli O127:H6 (strain E2348/69 / EPEC): caiT, L-carnitine/gamma-butyrobetaine antiporter (B7UI86; by sequence model)
- Escherichia coli O139:H28 (strain E24377A / ETEC): caiT, L-carnitine/gamma-butyrobetaine antiporter (A7ZHD1; by sequence model)
- Escherichia coli O157:H7: caiT, L-carnitine/gamma-butyrobetaine antiporter (Q8XA30; by sequence model)
- Escherichia coli O157:H7 (strain EC4115 / EHEC): caiT, L-carnitine/gamma-butyrobetaine antiporter (B5YYD4; by sequence model)
- Escherichia coli O17:K52:H18 (strain UMN026 / ExPEC): caiT, L-carnitine/gamma-butyrobetaine antiporter (B7N7R5; by sequence model)
- Escherichia coli O1:K1 / APEC: caiT, L-carnitine/gamma-butyrobetaine antiporter (A1A790; by sequence model)
- Escherichia coli O45:K1 (strain S88 / ExPEC): caiT, L-carnitine/gamma-butyrobetaine antiporter (B7MAG3; by sequence model)
- Escherichia coli O6:H1 (strain CFT073 / ATCC 700928 / UPEC): caiT, L-carnitine/gamma-butyrobetaine antiporter (P59333; by sequence model)
- Escherichia coli O6:K15:H31 (strain 536 / UPEC): caiT, L-carnitine/gamma-butyrobetaine antiporter (Q0TLU9; by sequence model)
- Escherichia coli O7:K1 (strain IAI39 / ExPEC): caiT, L-carnitine/gamma-butyrobetaine antiporter (B7NHE4; by sequence model)
- Escherichia coli O8 (strain IAI1): caiT, L-carnitine/gamma-butyrobetaine antiporter (B7M0D7; by sequence model)
- Escherichia coli O81 (strain ED1a): caiT, L-carnitine/gamma-butyrobetaine antiporter (B7MNP7; by sequence model)
- Escherichia coli O9:H4 (strain HS): caiT, L-carnitine/gamma-butyrobetaine antiporter (A7ZVZ0; by sequence model)
- Escherichia fergusonii (strain ATCC 35469 / DSM 13698 / CCUG 18766 / IAM 14443 / JCM 21226 / LMG 7866 / NBRC 102419 / NCTC 12128 / CDC 0568-73): caiT, L-carnitine/gamma-butyrobetaine antiporter (B7LWN1; by sequence model)
- Proteus sp. (strain LE138): caiT, L-carnitine/gamma-butyrobetaine antiporter (P59334; by sequence model)
- Salmonella agona (strain SL483): caiT, L-carnitine/gamma-butyrobetaine antiporter (B5F753; by sequence model)
- Salmonella arizonae (strain ATCC BAA-731 / CDC346-86 / RSK2980): caiT, L-carnitine/gamma-butyrobetaine antiporter (A9MQH4; by sequence model)
- Salmonella choleraesuis (strain SC-B67): caiT, L-carnitine/gamma-butyrobetaine antiporter (Q57TI7; by sequence model)
- Salmonella dublin (strain CT_02021853): caiT, L-carnitine/gamma-butyrobetaine antiporter (B5FHG8; by sequence model)
- Salmonella enteritidis PT4 (strain P125109): caiT, L-carnitine/gamma-butyrobetaine antiporter (B5R1R3; by sequence model)
- Salmonella gallinarum (strain 287/91 / NCTC 13346): caiT, L-carnitine/gamma-butyrobetaine antiporter (B5RGA7; by sequence model)
- Salmonella heidelberg (strain SL476): caiT, L-carnitine/gamma-butyrobetaine antiporter (B4TIH3; by sequence model)
- Salmonella newport (strain SL254): caiT, L-carnitine/gamma-butyrobetaine antiporter (B4T6J9; by sequence model)
- Salmonella paratyphi A (strain AKU_12601): caiT, L-carnitine/gamma-butyrobetaine antiporter (B5BL58; by sequence model)
- Salmonella paratyphi A (strain ATCC 9150 / SARB42): caiT, L-carnitine/gamma-butyrobetaine antiporter (Q5PIN5; by sequence model)
- Salmonella paratyphi B (strain ATCC BAA-1250 / SPB7): caiT, L-carnitine/gamma-butyrobetaine antiporter (A9MYK0; by sequence model)
- Salmonella paratyphi C (strain RKS4594): caiT, L-carnitine/gamma-butyrobetaine antiporter (C0Q4L6; by sequence model)
- Salmonella schwarzengrund (strain CVM19633): caiT, L-carnitine/gamma-butyrobetaine antiporter (B4TWR7; by sequence model)
- Salmonella typhi: caiT, L-carnitine/gamma-butyrobetaine antiporter (Q8Z9L1; by sequence model)
- Salmonella typhimurium (strain LT2 / SGSC1412 / ATCC 700720): caiT, L-carnitine/gamma-butyrobetaine antiporter (Q8ZRX1; by sequence model)
- Shigella dysenteriae serotype 1 (strain Sd197): caiT, L-carnitine/gamma-butyrobetaine antiporter (Q32K57; by sequence model)
- Shigella flexneri: caiT, L-carnitine/gamma-butyrobetaine antiporter (P59335; by sequence model)
- Shigella flexneri serotype 5b (strain 8401): caiT, L-carnitine/gamma-butyrobetaine antiporter (Q0T8F4; by sequence model)
- Shigella sonnei (strain Ss046): caiT, L-carnitine/gamma-butyrobetaine antiporter (Q3Z5W8; by sequence model)

Literature: PMID:20829798, PMID:12163501, PMID:20357772
